Reaction class: C1y-C7x:*-*:C1y+O1a+O2x-C1y+O6a+O7x
KEGG reaction class RC00066 (atom-type changes at the reaction centre, the different atoms and the matched atoms)

Substrate-product pairs
Sulfoquinovose / 6-Deoxy-6-sulfo-D-glucono-1,5-lactone
D-Glucono-1,5-lactone / beta-D-Glucose
D-Xylose / D-Xylonolactone
D-Galacturonate / D-Galactaro-1,5-lactone
D-Glucose 6-phosphate / D-Glucono-1,5-lactone 6-phosphate
beta-D-Glucose 6-phosphate / D-Glucono-1,5-lactone 6-phosphate
6-Deoxy-6-sulfo-D-glucono-1,5-lactone / 6-Sulfo-alpha-D-quinovose
6-Deoxy-6-sulfo-D-glucono-1,5-lactone / 6-Sulfo-beta-D-quinovose
L-Fucose / L-Fucono-1,5-lactone
D-Galactose / D-Galactono-1,5-lactone
Cellobiose / Cellobiono-1,5-lactone
L-Galactose / L-Galactono-1,5-lactone
(+)-cis,cis-Nepetalactol / (+)-cis,cis-Nepetalactone
D-Glucose / D-Glucono-1,5-lactone
N-Acyl-D-mannosamine / N-Acyl-D-mannosaminolactone
L-Xylose / L-Xylono-1,4-lactone
L-Rhamnofuranose / L-Rhamnono-1,4-lactone
D-threo-Aldose / D-threo-Aldono-1,5-lactone
D-Apiofuranose / D-Apionolactone
N-Acetyl-D-galactosamine / N-Acetyl-D-galactosamino-1,5-lactone
N-Acetyl-D-glucosamine / N-Acetyl-D-glucosamino-1,5-lactone
D-Glucuronate / D-Glucaro-1,5-lactone
Nepetalactone cis-trans-form / cis-trans-Nepetalactol

Reactions
Sulfoquinovose + NAD+ <=> 6-Deoxy-6-sulfo-D-glucono-1,5-lactone + NADH + H+ (R11036)
beta-D-Glucose + Oxygen <=> D-Glucono-1,5-lactone + Hydrogen peroxide (R01522)
D-Xylose + NADP+ <=> D-Xylonolactone + NADPH + H+ (R01430)
D-Galacturonate + NAD+ <=> D-Galactaro-1,5-lactone + NADH + H+ (R10841)
D-Glucose 6-phosphate + NAD+ <=> D-Glucono-1,5-lactone 6-phosphate + NADH + H+ (R10520)
D-Glucose 6-phosphate + Coenzyme F420 <=> D-Glucono-1,5-lactone 6-phosphate + Reduced coenzyme F420 (R09550)
beta-D-Glucose 6-phosphate + NAD+ <=> D-Glucono-1,5-lactone 6-phosphate + NADH + H+ (R10907)
beta-D-Glucose 6-phosphate + NADP+ <=> D-Glucono-1,5-lactone 6-phosphate + NADPH + H+ (R02736)
6-Sulfo-alpha-D-quinovose + NAD+ <=> 6-Deoxy-6-sulfo-D-glucono-1,5-lactone + NADH + H+ (R13567)
6-Sulfo-beta-D-quinovose + NAD+ <=> 6-Deoxy-6-sulfo-D-glucono-1,5-lactone + NADH + H+ (R13568)
L-Fucose + NAD+ <=> L-Fucono-1,5-lactone + NADH + H+ (R08926)
D-Galactose + NADP+ <=> D-Galactono-1,5-lactone + NADPH + H+ (R01096)
Cellobiose + Acceptor <=> Cellobiono-1,5-lactone + Reduced acceptor (R01443)
L-Galactose + NADP+ <=> L-Galactono-1,5-lactone + NADPH + H+ (R12156)
Cellobiose + Quinone <=> Cellobiono-1,5-lactone + Hydroquinone (R02365)
(+)-cis,cis-Nepetalactol + NAD+ <=> (+)-cis,cis-Nepetalactone + NADH + H+ (R12483)
D-Glucose + Acceptor <=> D-Glucono-1,5-lactone + Reduced acceptor (R10411)
N-Acyl-D-mannosamine + NAD+ <=> N-Acyl-D-mannosaminolactone + NADH + H+ (R02651)
L-Xylose + NADP+ <=> L-Xylono-1,4-lactone + NADPH + H+ (R03586)
L-Rhamnofuranose + NAD+ <=> L-Rhamnono-1,4-lactone + NADH + H+ (R03942)
D-threo-Aldose + NAD+ <=> D-threo-Aldono-1,5-lactone + NADH + H+ (R07148)
D-Apiofuranose + NAD+ <=> D-Apionolactone + NADH + H+ (R12502)
D-Glucose + Quinone <=> D-Glucono-1,5-lactone + Hydroquinone (R00305)
D-Glucose + NADP+ <=> D-Glucono-1,5-lactone + NADPH + H+ (R07147)
D-Galactose + NAD+ <=> D-Galactono-1,5-lactone + NADH + H+ (R08544)
D-Xylose + NAD+ <=> D-Xylonolactone + NADH + H+ (R01429)
D-Glucose + NAD+ <=> D-Glucono-1,5-lactone + NADH + H+ (R00300)
D-Glucose + Ubiquinone <=> D-Glucono-1,5-lactone + Ubiquinol (R06620)
N-Acetyl-D-galactosamine + Oxygen <=> N-Acetyl-D-galactosamino-1,5-lactone + Hydrogen peroxide (R12976)
N-Acetyl-D-glucosamine + Oxygen <=> N-Acetyl-D-glucosamino-1,5-lactone + Hydrogen peroxide (R12973)
D-Glucuronate + NAD+ <=> D-Glucaro-1,5-lactone + NADH + H+ (R10842)
cis-trans-Nepetalactol + NAD+ <=> Nepetalactone cis-trans-form + NADH + H+ (R12484)
beta-D-Glucose + NADP+ <=> D-Glucono-1,5-lactone + NADPH + H+ (R01521)
Cellobiose + Oxygen <=> Cellobiono-1,5-lactone + Hydrogen peroxide (R01442)
beta-D-Glucose + NAD+ <=> D-Glucono-1,5-lactone + NADH + H+ (R01520)
D-Fructose + D-Glucose <=> D-Glucono-1,5-lactone + D-Sorbitol (R00874)
D-Glucose 6-phosphate + NADP+ <=> D-Glucono-1,5-lactone 6-phosphate + NADPH + H+ (R00835)

Pathways
Pentose phosphate pathway (rn00030)
Pentose and glucuronate interconversions (rn00040)
Fructose and mannose metabolism (rn00051)
Galactose metabolism (rn00052)
Ascorbate and aldarate metabolism (rn00053)
Sulfoquinovose metabolism (rn00566)
Metabolic pathways (rn01100)
Biosynthesis of secondary metabolites (rn01110)
Microbial metabolism in diverse environments (rn01120)
Carbon metabolism (rn01200)

Orthologs
glucose 1-dehydrogenase [EC:1.1.1.47] (K00034)
glucose-6-phosphate 1-dehydrogenase [EC:1.1.1.49 1.1.1.363] (K00036)
D-threo-aldose 1-dehydrogenase [EC:1.1.1.122] (K00064)
dihydrodiol dehydrogenase / D-xylose 1-dehydrogenase (NADP) [EC:1.3.1.20 1.1.1.179] (K00078)
glucose 1-dehydrogenase (FAD, quinone) [EC:1.1.5.9] (K00115)
quinoprotein glucose dehydrogenase [EC:1.1.5.2] (K00117)
hexose-6-phosphate dehydrogenase [EC:1.1.1.47 3.1.1.31] (K13937)
D-xylose 1-dehydrogenase (NADP+, D-xylono-1,5-lactone-forming) [EC:1.1.1.179] (K14273)
L-galactose dehydrogenase [EC:1.1.1.316] (K17744)
glucose/galactose 1-dehydrogenase (NADP+) [EC:1.1.1.360] (K18124)
aldose 1-dehydrogenase [NAD(P)+] [EC:1.1.1.359] (K18125)
L-rhamnose 1-dehydrogenase [EC:1.1.1.378 1.1.1.377 1.1.1.173] (K18337)
uronate dehydrogenase [EC:1.1.1.203] (K18981)
NAD+ dependent glucose-6-phosphate dehydrogenase [EC:1.1.1.388] (K19243)
glucose dehydrogenase [EC:1.1.5.9] (K19813)
hexose oxidase [EC:1.1.3.5] (K21840)
D-xylose 1-dehydrogenase [EC:1.1.1.175] (K22185)
L-galactose 1-dehydrogenase (NADP+) [EC:1.1.1.445] (K23003)
D-threo-aldose 1-dehydrogenase [EC:1.1.1.122] (K28472)
sulfoquinovose 1-dehydrogenase [EC:1.1.1.390] (K28631)
glucose oxidase [EC:1.1.3.4] (K28748)
D-xylose 1-dehydrogenase (NADP+, D-xylono-1,5-lactone-forming) [EC:1.1.1.179] (K28750)
